Mibefradil dihydrochloride (USAN)
KEGG drug D05024
Also called: Posicor (TN)

[Properties]
Formula: C29H38FN3O3. 2HCl
Exact mass: 567.2431
Mol weight: 568.55

[Efficacy]
Vasodilator, Calcium channel blocker

[Targets]
CACNA1-T
CACNA1-L

[Pathways of the targets]
MAPK signaling pathway (hsa04010)
Calcium signaling pathway (hsa04020)
Cardiac muscle contraction (hsa04260)
Adrenergic signaling in cardiomyocytes (hsa04261)
Vascular smooth muscle contraction (hsa04270)

[Interactions]
CYP inhibition: CYP3A, CYP1A2, CYP2D6

[Class]
Cardiovascular agent
DG01575  Calcium channel blocker
DG01573  Calcium channel T type blocker
Metabolizing enzyme inhibitor
DG01634  CYP1A2 inhibitor
DG01645  CYP2D6 inhibitor
DG02852  CYP3A/CYP3A4 inhibitor

[Classification]
Anatomical Therapeutic Chemical (ATC) classification > C CARDIOVASCULAR SYSTEM > C08 CALCIUM CHANNEL BLOCKERS > C08C SELECTIVE CALCIUM CHANNEL BLOCKERS WITH MAINLY VASCULAR EFFECTS > C08CX Other selective calcium channel blockers with mainly vascular effects > C08CX01 Mibefradil
Drug groups > Cardiovascular agent > DG01575  Calcium channel blocker > DG01573  Calcium channel T type blocker > DG00328  Mibefradil
Drug groups > Metabolizing enzyme inhibitor > DG01634  CYP1A2 inhibitor > DG00328  Mibefradil
Drug groups > Metabolizing enzyme inhibitor > DG01645  CYP2D6 inhibitor > DG00328  Mibefradil
Drug groups > Metabolizing enzyme inhibitor > DG02852  CYP3A/CYP3A4 inhibitor > DG00328  Mibefradil
Target-based classification of drugs > Ion channels > Voltage-gated ion channels > Calcium channels > CACNA1-T
Target-based classification of drugs > Ion channels > Voltage-gated ion channels > Calcium channels > CACNA1-L
Drug metabolizing enzymes and transporters [br08309.html] > Drug metabolizing enzymes

[Comment]
ATC code: C08CX01
Chemical structure group: DG00328

[Cross-references]
CAS: 116666-63-8
PubChem: 47206751
LigandBox: D05024
J-GLOBAL: J282.960F
